Pathway: peptidoglycan recycling
Organism: Staphylococcus aureus (strain NCTC 8325 / PS 47)

Class: Cell wall biogenesis

Member: PTS system MurNAc-GlcNAc-specific EIIBC component, gene SAOUHSC_00158, UniProt Q2G1G5, EC 2.7.1.-
  N-acetyl-beta-D-muramate-(1->4)-N-acetyl-D-glucosamine(out) + N(pros)-phospho-L-histidyl-[protein] => 6-phospho-N-acetyl-beta-D-muramate-(1->4)-N-acetyl-D-glucosamine(in) + L-histidyl-[protein] [RHEA:66784]
  Location: Cell membrane; Multi-pass membrane protein
  Evidence for the pathway: by similarity
